Pathway: betaine biosynthesis via choline pathway
Organism: Pseudomonas syringae pv. tomato (strain ATCC BAA-871 / DC3000)

Class: Amine and polyamine biosynthesis

Regulator: HTH-type transcriptional regulator BetI, gene betI (PSPTO_0440), UniProt Q88AF0
  Function: Repressor involved in the biosynthesis of the osmoprotectant glycine betaine. It represses transcription of the choline transporter BetT and the genes of BetAB involved in the synthesis of glycine betaine (By similarity).

Sub-pathway: betaine aldehyde from choline (cytochrome c reductase route)
Step 1 of 1: Oxygen-dependent choline dehydrogenase, gene betA (PSPTO_0443), UniProt Q88AE7, EC 1.1.99.1, 1.2.1.8
  choline + A = betaine aldehyde + AH2 [RHEA:17433]
  betaine aldehyde + NAD(+) + H2O = glycine betaine + NADH + 2 H(+) [RHEA:15305]
  Cofactors: FAD
  Function: Involved in the biosynthesis of the osmoprotectant glycine betaine. Catalyzes the oxidation of choline to betaine aldehyde and betaine aldehyde to glycine betaine at the same rate.
  Evidence for the pathway: by sequence model

Sub-pathway: betaine from betaine aldehyde
Step 1 of 1: Betaine aldehyde dehydrogenase, gene betB (PSPTO_0441), UniProt Q88AE9, EC 1.2.1.8
  betaine aldehyde + NAD(+) + H2O => glycine betaine + NADH + 2 H(+) [RHEA:15305]
  Cofactors: K(+)
  Evidence for the pathway: by sequence model
